A KEGG ortholog group

## Reactions catalysed
S-Adenosyl-L-methionine + N-Acetylserotonin <=> S-Adenosyl-L-homocysteine + Melatonin (R03130)
S-Adenosyl-L-methionine + 5-Hydroxyindoleacetate <=> S-Adenosyl-L-homocysteine + 5-Methoxyindoleacetate (R04905)

## Pathways
Tryptophan metabolism (map00380)
Metabolic pathways (map01100)

## Modules
Melatonin biosynthesis, animals, tryptophan => serotonin => melatonin (M00037)

## Functional classification
Enzymes > 2. Transferases > 2.1  Transferring one-carbon groups > 2.1.1  Methyltransferases > 2.1.1.4  this ortholog

The ortholog described above: acetylserotonin O-methyltransferase
KEGG ortholog K00543
Symbol: ASMT
EC: 2.1.1.4

## Genes in model organisms
Homo sapiens (human): ASMT
Mus musculus (house mouse): Asmt
Rattus norvegicus (rat): Asmt
Danio rerio (zebrafish): asmt, asmt2

## Cross-references
GO: 0017096

## References
Botros HG et al. Crystal structure and functional mapping of human ASMT, the last enzyme of the melatonin synthesis pathway. J Pineal Res 54:46-57 (2013) doi:10.1111/j.1600-079X.2012.01020.x
